Proposed catabolic model for C
Genomic analysis of Caldalkalibacillus thermarum TA2.A1 reveals aerobic alkaliphilic metabolism and evolutionary hallmarks linking alkaliphilic bacteria and plant life. Samuel I. de Jong, et al. Extremophiles. 2020;24(6):923-935. PMC7561548, F5

Proposed catabolic model for C. thermarum TA2.A1. The model consists of an Embden–Meyenhoff–Parnas type glycolysis (see Figure S1 for details), and a tricarboxylic acid (TCA) cycle, including a one-step shunt to connect glutamate to the TCA cycle. It also shows fermentative routes towards acetate and lactate. Furthermore, the glutamate uptake system is shown, and a pathway to alkalize local environment using NH4+. The parallel lines indicate membrane-bound proteins; MQ/MQH2 is the membrane-bound electron carrier menaquinone used in the electron transfer chain (see Fig. )
